Complement peptide receptors
Class: G protein-coupled receptor

Members:
1. C3a receptor: C3AR1 (complement C3a receptor 1)
2. C5a1 receptor: C5AR1 (complement C5a receptor 1)
3. C5a2 receptor: C5AR2 (complement C5a receptor 2)